Ochratoxins
Rattus norvegicus, Comparative Toxicogenomics Database, MeSH D009793

Ochratoxins results in increased secretion of protein:
- B2m, Cst3, Havcr1 (PMID 20816719)
